Curated chemical-gene interactions, Comparative Toxicogenomics Database
Organism: Rattus norvegicus

Interactions in context:
- GNE protein results in increased chemical synthesis of the compound (PMID 9305888)

Effects on cell and tissue processes:
- [colistinmethanesulfonic acid affects amino sugar metabolic process] which results in increased abundance of the compound, in Kidney (PMID 35189178)
- [colistinmethanesulfonic acid affects amino sugar metabolic process] which results in increased abundance of the compound, in Liver (PMID 35189178)
- [Cisplatin affects carbohydrate metabolic process] which results in increased abundance of the compound, in Serum (PMID 39182635)
- [Indomethacin affects carboxylic acid metabolic process] which results in increased abundance of the compound, in Kidney (PMID 36868495)
- [Indomethacin affects carboxylic acid metabolic process] which results in increased abundance of the compound, in Liver (PMID 36868495)
- acetyl-11-ketoboswellic acid inhibits the reaction [[Benzo(a)pyrene affects N-acetylneuraminate metabolic process] which results in increased abundance of the compound], in Serum (PMID 35437857)
- [Benzo(a)pyrene affects N-acetylneuraminate metabolic process] which results in increased abundance of the compound, in Serum (PMID 35437857)
- [Carbimazole affects N-acetylneuraminate metabolic process] which results in decreased abundance of the compound, in Epididymis (PMID 38342389)
- cyclohexyl carbamic acid 3'-carbamoylbiphenyl-3-yl ester promotes the reaction [[[Desoxycorticosterone Acetate co-treated with Sodium Chloride, Dietary] results in increased N-acetylneuraminate metabolic process] which results in increased abundance of the compound], in Kidney, Cell Membrane (PMID 30502333)
- [[Desoxycorticosterone Acetate co-treated with Sodium Chloride, Dietary] results in increased N-acetylneuraminate metabolic process] which results in increased abundance of the compound, in Kidney, Cell Membrane (PMID 30502333)
- Edaravone inhibits the reaction [[Valproic Acid affects N-acetylneuraminate metabolic process] which results in increased abundance of the compound], in Intestine, Small (PMID 25304967)
- [Omeprazole affects N-acetylneuraminate metabolic process] which results in increased abundance of the compound, in Esophagus (PMID 18547560)
- [Quercetin affects N-acetylneuraminate metabolic process] which results in increased abundance of the compound, in Esophagus (PMID 18547560)
- [Streptozocin affects N-acetylneuraminate metabolic process] which results in increased abundance of the compound, in Liver (PMID 32864810)
- Thioctic Acid inhibits the reaction [[Carbimazole affects N-acetylneuraminate metabolic process] which results in decreased abundance of the compound], in Epididymis (PMID 38342389)
- [Valproic Acid affects N-acetylneuraminate metabolic process] which results in increased abundance of the compound, in Intestine, Small (PMID 25304967)
- [Zinc Sulfate results in increased abundance of Zinc] inhibits the reaction [[Streptozocin affects N-acetylneuraminate metabolic process] which results in increased abundance of the compound], in Liver (PMID 32864810)
- [Cisplatin affects regulation of metabolic process] which results in increased abundance of the compound, in Urine (PMID 31926187)
- [Okadaic Acid results in increased response to xenobiotic stimulus] which results in increased abundance of the compound, in Feces (PMID 35037095)

Compound: N-Acetylneuraminic Acid (MeSH D019158)
